ALG11, alpha-1,2-mannosyltransferase ALG11 (Saccharomyces cerevisiae S288c)
============================================================

Lipid-related gene in the LIPID MAPS Proteome Database (LMP007304). Gene ID 855679. UniProt P53954.

Synonyms: -
EC Number: 2.4.1.131
Catalytic Activity: 2 GDP-alpha-D-mannose + D-Man-alpha-(1->3)-(D- Man-alpha-(1->6))-D-Man-beta-(1->4)-D-GlcNAc-beta-(1->4)-D-GlcNAc- diphosphodolichol = 2 GDP + D-Man-alpha-(1->2)-D-Man-alpha-(1->2)- D-Man-alpha-(1->3)-(D-Man-alpha-(1->6))-D-Man-beta-(1->4)-D- GlcNAc-beta-(1->4)-D-GlcNAc-diphosphodolichol. {ECO:0000269 PubMed:16878994, ECO:0000269 PubMed:19929855}.
Function: Required for N-linked oligosaccharide assembly. Has a role in the last step of the synthesis of the Man(5)GlcNAc(2)-PP- dolichol core oligosaccharide on the cytoplasmic face of the endoplasmic reticulum. {ECO:0000269 PubMed:11278778, ECO:0000269 PubMed:16878994, ECO:0000269 PubMed:19929855}.
Pathway: Protein modification; protein glycosylation.
Similarity: Belongs to the glycosyltransferase group 1 family. Glycosyltransferase 4 subfamily. {ECO:0000305}.
Subcellular Location: Endoplasmic reticulum membrane {ECO:0000269 PubMed:11278778}; Single-pass type II membrane protein {ECO:0000269 PubMed:11278778}.
Subunit: Interacts with ALG1. {ECO:0000269 PubMed:15044395}.
KEGG pathways: N-Glycan biosynthesis
GO function: GDP-Man:Man3GlcNAc2-PP-Dol alpha-1,2-mannosyltransferase activity (IEA); alpha-1,2-mannosyltransferase activity (IDA)
GO process: mannosylation (IDA); oligosaccharide-lipid intermediate biosynthetic process (IDA); protein glycosylation (IGI)
GO component: endoplasmic reticulum membrane (IDA); integral component of membrane (IEA)
Domains: Glycosyl transferase, family 1